Category: Adrenoceptors
Organism: Homo sapiens
Source: GPCRdb, subfamily

Members (9):
- ADRA1A, ADRA1B, ADRA1D, ADRA2A, ADRA2B, ADRA2C, ADRB1, ADRB2, ADRB3